Ubiquinone biosynthesis in Salmonella typhimurium (strain LT2 / SGSC1412 / ATCC 700720)

Class: Cofactor biosynthesis

Member: 4-hydroxybenzoate octaprenyltransferase, gene ubiA (STM4234), UniProt Q7CPB4, EC 2.5.1.39
  all-trans-octaprenyl diphosphate + 4-hydroxybenzoate = 4-hydroxy-3-(all-trans-octaprenyl)benzoate + diphosphate [RHEA:27782]
  Cofactors: Mg(2+)
  Location: Cell inner membrane; Multi-pass membrane protein
  Evidence for the pathway: by sequence model
Member: Chorismate pyruvate-lyase, gene ubiC (STM4233), UniProt Q8ZKI0, EC 4.1.3.40
  chorismate = 4-hydroxybenzoate + pyruvate [RHEA:16505]
  Location: Cytoplasm
  Function: Removes the pyruvyl group from chorismate, with concomitant aromatization of the ring, to provide 4-hydroxybenzoate (4HB) for the ubiquinone pathway.
  Evidence for the pathway: by sequence model
Member: 3-octaprenyl-4-hydroxybenzoate carboxy-lyase, gene ubiD (STM3978), UniProt Q9L6M0, EC 4.1.1.98
  a 4-hydroxy-3-(all-trans-polyprenyl)benzoate + H(+) = a 2-(all-trans-polyprenyl)phenol + CO2 [RHEA:41680]
  Cofactors: prenylated FMN, Mn(2+)
  Location: Cell membrane; Peripheral membrane protein
  Evidence for the pathway: by sequence model
Member: Ubiquinone/menaquinone biosynthesis C-methyltransferase UbiE, gene ubiE (STM3970), UniProt P0A2K5, EC 2.1.1.163, 2.1.1.201
  a 2-demethylmenaquinol + S-adenosyl-L-methionine = a menaquinol + S-adenosyl-L-homocysteine + H(+) [RHEA:42640]
  a 2-methoxy-6-(all-trans-polyprenyl)benzene-1,4-diol + S-adenosyl-L-methionine = a 5-methoxy-2-methyl-3-(all-trans-polyprenyl)benzene-1,4-diol + S-adenosyl-L-homocysteine + H(+) [RHEA:28286]
  Evidence for the pathway: by sequence model
Member: Ubiquinone biosynthesis O-methyltransferase, gene ubiG (STM2276), UniProt P37431, EC 2.1.1.222, 2.1.1.64
  a 3-demethylubiquinol + S-adenosyl-L-methionine = a ubiquinol + S-adenosyl-L-homocysteine + H(+) [RHEA:44380]
  a 3-(all-trans-polyprenyl)benzene-1,2-diol + S-adenosyl-L-methionine = a 2-methoxy-6-(all-trans-polyprenyl)phenol + S-adenosyl-L-homocysteine + H(+) [RHEA:31411]
  Evidence for the pathway: by sequence model
Member: Ubiquinone biosynthesis accessory factor UbiJ, gene ubiJ (STM3971), UniProt Q9L6M5
  Location: Cytoplasm
  Function: Required for ubiquinone (coenzyme Q) biosynthesis under aerobic conditions (PubMed:24142253). Binds hydrophobic ubiquinone biosynthetic intermediates via its SCP2 domain and is essential for the stability of the Ubi complex (By similarity). May constitute a docking platform where Ubi enzymes assemble and access their SCP2-bound polyprenyl substrates (By similarity). Required for intracellular proliferation in macrophages (PubMed:24142253).
  Evidence for the pathway: experimental (PMID:24142253)
Member: Ubiquinone biosynthesis accessory factor UbiK, gene ubiK (STM3196), UniProt Q8ZLY9
  Location: Cytoplasm
  Function: Required for efficient ubiquinone (coenzyme Q) biosynthesis under aerobic conditions. UbiK is probably an accessory factor of Ubi enzymes and facilitates ubiquinone biosynthesis by acting as an assembly factor, a targeting factor, or both. Dispensable for ubiquinone biosynthesis under anaerobiosis (PubMed:28559279). Required for proliferation in macrophages and virulence in mice (PubMed:21554724, PubMed:28559279). Significantly contributes to colonization and invasion as well as host inflammation and innate immunity after infection (PubMed:27777572). In vitro, has membrane fusogenic activity at acidic pH (PubMed:21554724).
  Evidence for the pathway: curator inference (PMID:28559279)
Member: Flavin prenyltransferase UbiX, gene ubiX (STM2356), UniProt P0A245, EC 2.5.1.129
  dimethylallyl phosphate + FMNH2 = prenylated FMNH2 + phosphate [RHEA:37743]
  Function: Flavin prenyltransferase that catalyzes the synthesis of the prenylated FMN cofactor (prenyl-FMN) for 4-hydroxy-3-polyprenylbenzoic acid decarboxylase UbiD. The prenyltransferase is metal-independent and links a dimethylallyl moiety from dimethylallyl monophosphate (DMAP) to the flavin N5 and C6 atoms of FMN.
Regulator: Probable protein kinase UbiB, gene ubiB (STM3972), UniProt P0A197, EC 2.7.-.-
  Location: Cell inner membrane; Multi-pass membrane protein
  Function: Is probably a protein kinase regulator of UbiI activity which is involved in aerobic coenzyme Q (ubiquinone) biosynthesis.
